Zinc Sulfate
Bos taurus, Comparative Toxicogenomics Database, MeSH D019287

Zinc Sulfate results in decreased activity of protein:
- GNAS (PMID 15546818)
